MNXR132947: tyrosinase

Reaction: Catechin-O-quinone (MNXM167396) + H2O (WATER) = (2R,3S)-catechin (MNXM734430) + O2 (MNXM735438)
Not balanced or not checked.
Compounds:
- Catechin-O-quinone (MNXM167396; sabiorkM:20823)
- H2O (WATER; mnx:WATER), H2O, charge 0, SMILES [H]O[H]
- (2R,3S)-catechin (MNXM734430; chebi:15600), C15H14O6, charge 0, SMILES OC1=CC2=C(C[C@H](O)[C@@H](C3=CC(O)=C(O)C=C3)O2)C(O)=C1
- O2 (MNXM735438; chebi:15379), O2, charge 0, SMILES O=O
EC numbers: 1.14.18.1 (tyrosinase)

The same reaction in each source database:
- SABIO-RK 6783: O2 + (+)-Catechin = H2O + Catechin-O-quinone
